Organism: Synechococcus elongatus (strain ATCC 33912 / PCC 7942 / FACHB-805) (Anacystis nidulans R2)

Member: Cobyric acid synthase, gene cobQ (Synpcc7942_0211), UniProt Q31RS6
  Function: Catalyzes amidations at positions B, D, E, and G on adenosylcobyrinic A,C-diamide. NH(2) groups are provided by glutamine, and one molecule of ATP is hydrogenolyzed for each amidation.
  Evidence for the pathway: by sequence model

Sub-pathway: cob(II)yrinate a,c-diamide from sirohydrochlorin (anaerobic route)
Step 6 of 10: Cobalt-precorrin-5B C(1)-methyltransferase, gene cbiD (Synpcc7942_0190), UniProt Q31RU7, EC 2.1.1.195
  Co-precorrin-5B + S-adenosyl-L-methionine = Co-precorrin-6A + S-adenosyl-L-homocysteine [RHEA:26285]
  Evidence for the pathway: by sequence model

Sub-pathway: adenosylcobalamin from cob(II)yrinate a,c-diamide
Step 7 of 7: Adenosylcobinamide-GDP ribazoletransferase, gene cobS (Synpcc7942_0454), UniProt Q8GMS2, EC 2.7.8.26
  alpha-ribazole + adenosylcob(III)inamide-GDP = adenosylcob(III)alamin + GMP + H(+) [RHEA:16049]
  alpha-ribazole 5'-phosphate + adenosylcob(III)inamide-GDP = adenosylcob(III)alamin 5'-phosphate + GMP + H(+) [RHEA:23560]
  Cofactors: Mg(2+)
  Location: Cell inner membrane; Multi-pass membrane protein
  Evidence for the pathway: by sequence model

Sub-pathway: precorrin-2 from uroporphyrinogen III
Step 1 of 1: Uroporphyrinogen-III C-methyltransferase, gene cobA (Synpcc7942_0271), UniProt P42451, EC 2.1.1.107
  uroporphyrinogen III + 2 S-adenosyl-L-methionine => precorrin-2 + 2 S-adenosyl-L-homocysteine + H(+) [RHEA:32459]
  Evidence for the pathway: by similarity

Pathway: adenosylcobalamin biosynthesis (cofactor biosynthesis) in Synechococcus elongatus (strain ATCC 33912 / PCC 7942 / FACHB-805) (Anacystis nidulans R2).
